SynGO synapse annotation of Begain
GO-CAM causal activity model. Organism: Mus musculus.
Rationale: Fig. 6: In the substantia gelatinosa (SG, lamina II) neurons from BEGAIN-KO mice the rising phase of evoked NMDAR EPSCs, but not that of AMPAR EPSCs is altered. Literal: "We further examined evoked NMDAR EPSCs isolated in the presence of these three antagonists at a holding potential of 40 mV, as previously reported (Katano et al., 2008). The NMDAR EPSCs in BEGAIN-KO mice had a shape of currents different from those in WT mice. The former mice showed relatively slower developing currents and did not have the normal rising phase (left and middle traces in Fig. 6A). Also, the time to peak of NMDAR EPSCs in BEGAIN-KO mice was significantly longer than in WT mice. However, the time to peak and decay time of AMPA EPSCs (evoked EPSCs recorded at -70 mV) did not differ between WT and BEGAIN-KO mice (left graph in Fig. 6B). The delay between times to peak for AMPAR and NMDAR EPSCs elicited in singe SG neurons was also longer in BEGAIN-KO mice than in WT mice (right graph in Fig. 6B). The amplitude of NMDAR EPSCs and the ratio of NMDAR to AMPAR EPSCs amplitude did not differ between WT and BEGAIN-KO mice (Fig. 6C). These results indicate that slower-developing NMDAR EPSCs in the BEGAIN-KO mice resulted in lengthening of the delay between times to peak for AMPAR and NMDAR EPSCs." 8/11/2017 Pim - The authors express uncertainty on the precise nature of the EPSC effect caused by phosphorylation of the GluN2B subunit. The used mutation is known to: "... inhibition of GluN2B phosphorylation in Fyn-knockout mice or in knock-in mice with the Y1472 site of GluN2B mutated to phenylalanine (Y1472F-KI) affects the localization of GluN2B at the center of the postsynapse ..." I have trouble understanding the precise interpretation by the authors in the discussion section.. Experimental description: BAGAIN KO mice were used Literal form M&M: "BEGAIN-floxed (BEGAINflox/+) mice were produced by using the embryonic stem (ES) cell line RENKA, which was derived from the C57BL/6N strain (Mishina and Sakimura, 2007). Homologous recombinants among the ES cells were identified by Southern blot analysis. To yield heterozygous knockout (BEGAIN+/-) mice, BEGAINflox/- mice were crossed with TLCN-Cre mice, by which recombination is induced throughout the whole body (Nakamura et al., 2001; Mishina and Sakimura, 2007)."
Gene products: Begain

Annotated activities:
1. activity of Begain [PMID 27785460]
   part of: obsolete regulation of postsynaptic neurotransmitter receptor activity (occurs in glutamatergic synapse (part of hippocampal formation)) [PMID 27785460]

2. activity of Begain [PMID 27785460]
   part of: obsolete regulation of postsynaptic neurotransmitter receptor activity (occurs in glutamatergic synapse (part of spinal cord)) [PMID 27785460]